NCA-1 and NCA-2 Ion Channels Function Downstream of Gq and Rho To Regulate Locomotion in Caenorhabditis elegans
The NCA-1 and NCA-2 Ion Channels Function Downstream of Gq and Rho To Regulate Locomotion in Caenorhabditis elegans. Irini Topalidou, et al. Genetics. 2017 May;206(1):265-282. PMC5419474, F10

Model. Gq activates NCA-1 in a linear pathway via the RhoGEF Trio and small G protein Rho. Gq activation of Trio and Rho is direct (solid arrow). Rho activation of the NCA-1 channel is likely to be indirect (dashed arrow). Go inhibits Gq via the RGS protein EAT-16 (). Thus, loss-of-function mutations in the channel pore-forming subunit NCA-1, its associated subunits UNC-79 and UNC-80, or the ER-localized NCA channel assembly factor NLF-1 suppress an activated Gq mutant, whereas a gain-of-function activating mutation in NCA-1 suppresses an activated Go mutant. Though the NCA-1 channel has the greatest role in conveying Gq-Rho signals, channels composed of the NCA-2 pore-forming subunit are also probably regulated by Gq because elimination of both NCA-1 and NCA-2 is required to fully suppress activated Gq and activated Rho mutants. RGS, regulator of G protein signaling; RhoGEF, Rho guanine nucleotide exchange factor.

Text mining of the figure suggests these Homo sapiens genes: RHO, TRIO, UNC79
